15-demethylaclacinomycin T + AH2 + O2 = 10-decarboxymethylaclacinomycin T + A + CO2 + H2O
Rhea reaction RHEA:45800

Participants:
- 15-demethylaclacinomycin T [15-demethylaclacinomycin T zwitterion]: CHEBI:74354; formula C29H33NO10, charge 0; SMILES CC[C@@]1(O)C[C@H](O[C@H]2C[C@H]([NH+](C)C)[C@H](O)[C@H](C)O2)c2c(cc3c(c2O)C(=O)c2c(O)cccc2C3=O)[C@H]1C(=O)[O-]
- AH2 [hydrogen donor]: CHEBI:17499; formula H2R, charge 0; SMILES [H]*[H]
- O2 [dioxygen]: CHEBI:15379; formula O2, charge 0; SMILES O=O
- 10-decarboxymethylaclacinomycin T [11-deoxy-β-rhodomycin zwitterion]: CHEBI:85430; formula C28H33NO9, charge 0; SMILES CC[C@@]1(O)C[C@H](O[C@H]2C[C@H]([NH+](C)C)[C@H](O)[C@H](C)O2)c2c(cc3c(c2[O-])C(=O)c2c(O)cccc2C3=O)[C@H]1O
- A [hydrogen acceptor]: CHEBI:13193; formula R, charge 0; SMILES *
- CO2 [carbon dioxide]: CHEBI:16526; formula CO2, charge 0; SMILES O=C=O
- H2O [water]: CHEBI:15377; formula H2O, charge 0; SMILES O
Reaction SMILES (left to right): CC[C@@]1(O)C[C@H](O[C@H]2C[C@H]([NH+](C)C)[C@H](O)[C@H](C)O2)C2=C(O)/C3=C(/C=C/2[C@H]1C(=O)[O-])C(=O)C1=C(C3=O)C(O)=CC=C1.[H]*[H].O=O>>CC[C@@]1(O)C[C@H](O[C@H]2C[C@H]([NH+](C)C)[C@H](O)[C@H](C)O2)C2=C([O-])/C3=C(/C=C/2[C@H]1O)C(=O)C1=C(C3=O)C(O)=CC=C1.*.O=C=O.[H]O[H]
Status: approved, chemically balanced.
Cross-references: MetaCyc RXN-14862

Enzymes curated in Swiss-Prot (1 proteins, 1 organisms):
- Streptomyces purpurascens: rdmB, Aclacinomycin 10-hydroxylase RdmB (Q54527; physiological direction left-to-right; experimental; PMID:11004563)

Literature: PMID:11004563, PMID:15548527, PMID:14607118
